Relations of Homo sapiens FGF17 in Comparative Toxicogenomics Database, through Pathway Commons

FGF17 is affected by 17beta-estradiol [PMID 31614463]; Aflatoxin B2 alpha [PMID 30157460]; Arsenic [PMID 24675094]; Copper [PMID 30911355]; N-methyl-4-phenylpyridinium [PMID 24810058]; Vanadium [PMID 19000753]; aristolochic acid A [PMID 33212167]; benzo[a]pyrene [PMID 27901495]; bisphenol A [PMID 31601247]; chelator [PMID 30911355]; diazinon [PMID 22964155]; fulvestrant [PMID 31601247]; silicon dioxide [PMID 25895662]; valproic acid [PMID 29154799].